Complex: High-throughput cluster 132
Organism: Saccharomyces cerevisiae S288C
Source: YHTP2008, clusters from affinity purification and mass spectrometry

Subunits:
MVB12
SRN2
STP22
VPS28

Related known complex: ESCRT I Complex